Acetyl-CoA biosynthesis in Streptococcus pyogenes serotype M4 (strain MGAS10750)

Class: Metabolic intermediate biosynthesis

Sub-pathway: acetyl-CoA from acetate
Step 1 of 2: Acetate kinase, gene ackA (MGAS10750_Spy0101), UniProt Q1J8W0, EC 2.7.2.1
  acetate + ATP = acetyl phosphate + ADP [RHEA:11352]
  Cofactors: Mg(2+), Mn(2+)
  Location: Cytoplasm
  Evidence for the pathway: by sequence model
